CASP3 (Homo sapiens): relations recorded in Comparative Toxicogenomics Database (part 3 of 4)

CASP3 is affected by L-cystathionine [PMID 31885769]; L-dopa [PMID 18387727, 19786063, 20670675, 21815648, 25044243]; L-glutamic acid [PMID 24732427, 27654887, 33617922]; L-homocysteine thiolactone [PMID 16715183]; L-mimosine [PMID 18058236]; LGK974 [PMID 30205152]; LM-1685; LY 364947 [PMID 35142421]; LY294002 [PMID 12438947, 14688022, 15695173, 15850772, 15942663, 16018989 and 18 more]; Lactic Acid [PMID 30851411]; Licochalcone A [PMID 30055311, 30983163]; Licochalcone B [PMID 24384411]; Lithium [PMID 17849503, 20799912, 26074776]; Longikaurin A [PMID 28801140]; Lupiwighteone [PMID 31604113]; MC1568 [PMID 25068794]; MK 571 [PMID 33880814]; ML-7 [PMID 9572834, 10198341, 10733514, 11054866, 12534346, 17509155 and 3 more]; Magnolol [PMID 31714653]; Manganese [PMID 11933051, 21985864, 22427945, 22841634, 25027559, 25416158 and 2 more]; MeIQx [PMID 20307560]; Melarsoprol [PMID 15314284]; Mercury [PMID 16823075, 29115570]; Methanandamide [PMID 33076330]; Miltirone [PMID 35810264].
CASP3 is affected by Mitotane [PMID 23254310, 26139245]; Monobutylphthalate [PMID 30965081, 35861251]; Muconic dialdehyde [PMID 34624356]; N(alpha)-methyl-L-tryptophan [PMID 23788630]; N,N,N',N'-tetrakis(2-pyridylmethyl)ethylenediamine [PMID 15966574, 16844947, 17169355, 17979179, 18778698, 19887557 and 2 more]; N,N-dimethylformamide [PMID 29984871]; N,N-dimethylsphingosine [PMID 21195056]; N-(1,3-benzodioxol-5-ylmethyl)-2,6-dichlorobenzamide [PMID 25263579]; N-(4-aminobutyl)-5-chloronaphthalene-2-sulfonamide [PMID 16935404]; N-(p-amylcinnamoyl)anthranilic acid [PMID 35395232]; N-acetyl-L-cysteine [PMID 12168106, 12750841, 12754411, 14660655, 15496615, 15816534 and 115 more]; N-acetylsphingosine [PMID 10919278, 16215670, 21259059, 28052715, 33959992]; N-benzyloxycarbonyl-L-leucyl-L-leucyl-L-leucinal [PMID 15498850, 18790767, 20005289, 23684743, 25449439, 25568320 and 2 more]; N-formyl-L-methionyl-L-leucyl-L-phenylalanine [PMID 20130848]; N-methyl-4-phenylpyridinium [PMID 11181820, 12111836, 12523938, 14724376, 15033169, 15948157 and 69 more]; N-methyl-N'-nitro-N-nitrosoguanidine [PMID 15589979, 16019050, 17428624]; N-methylnicotinate [PMID 33148531]; N-phosphocreatine [PMID 37648050]; N-tosyl-L-phenylalanyl chloromethyl ketone [PMID 12821135, 19679660]; NADP [PMID 22387748]; NORCANTHARIDIN [PMID 20040369, 21266192, 29193574, 34272796]; NS-398 [PMID 12414664, 21745461]; Neferine [PMID 31207222]; Neosolaniol [PMID 19428930]; Nicotine [PMID 11701223, 12115584, 12218695, 15831280, 16949557, 17135361 and 13 more].
CASP3 is affected by Niflumic acid [PMID 21067863]; Nitidine [PMID 36175965]; Nonylphenol [PMID 14754635, 16756374]; Nutlin-3 [PMID 16014563, 20850924, 21109480, 22260869]; O-Desmethylangolensin; O-methyleugenol [PMID 28818686]; Obacunone [PMID 21333732, 25592883]; Octachlorostyrene [PMID 18036774]; Omeprazole [PMID 15461867, 18336733, 30452898]; Ondansetron [PMID 34654991]; PD 168393 [PMID 16413505]; PP2 [PMID 15124906, 23219522]; Pachymic acid [PMID 35524978]; Pancratistatin [PMID 15726366]; Panduratin A [PMID 16497706]; Parthenin [PMID 25196075]; Pendulone [PMID 35288263]; Pentoxifylline [PMID 18851957, 20804743, 33775688]; PhIP [PMID 20307560]; Piplartine [PMID 30611789, 31518571]; Plantamajoside [PMID 35350904]; Platinum [PMID 25846798]; Polygodial [PMID 30935903]; Polystyrenes [PMID 37084995]; Pramanicin [PMID 23441183].
CASP3 is affected by Protolichesterinic acid [PMID 22063921]; Punicalagin [PMID 28709945, 33720461]; Pyridostigmine bromide [PMID 31175926]; Ranitidine [PMID 19723537]; Resveratrol [PMID 11406544, 11481417, 11577002, 11681415, 12002526, 12569576 and 135 more]; Rhapontigenin [PMID 17692514, 17935960]; Rhein [PMID 31436023]; Riluzole [PMID 19528481, 22700542]; Ro 31-8220 [PMID 18054255]; Rosiglitazone [PMID 11218074, 12927354, 17255338, 17266988, 17506947, 17639046 and 6 more]; Rosmarinic Acid [PMID 36863647]; Ru360 [PMID 34717963]; Rutecarpine [PMID 28025122, 36928891]; S-(1,2-dichlorovinyl)-L-cysteine [PMID 29129777]; S-Adenosyl-L-methionine [PMID 17869084]; S-allylcysteine [PMID 17155983]; S-butyl-DL-homocysteine (S,R)-sulfoximine [PMID 10673743, 20962031, 25003661, 25341683]; S-methylglutathione [PMID 26124276]; S-nitroso-L-cysteine [PMID 24451382]; S-nitrosoglutathione [PMID 10205001, 20153346]; S3I-201 [PMID 24090995, 24525192]; SB 203580 [PMID 14722101, 15603917, 15964118, 17237268, 17341418, 17698513 and 23 more]; SB-202190 [PMID 20708607, 25305377, 34697729]; SC560 [PMID 16391822]; SKF 38393 [PMID 17136323].
CASP3 is affected by SM-164 [PMID 22241084, 34523043]; SP2509 [PMID 29581250]; SR 144528 [PMID 16818634, 16818650]; Salinomycin [PMID 30273566]; Salmeterol xinafoate [PMID 15536434]; Sanggenon C [PMID 28951363, 37346933]; Schizandrin A [PMID 32057180, 35321622]; Selegiline [PMID 12880480, 14724376, 16291239]; Selenium [PMID 27920530, 34612572]; Senkirkine [PMID 29458164]; Sesamol [PMID 27270451]; Shikonin [PMID 25591861, 37268198]; Silver [PMID 19760634, 23804405, 24849675, 25462594, 26028148, 27021274 and 1 more]; Sodium salicylate [PMID 10090950, 17561093, 29117515]; Spiroquinazoline [PMID 25743751]; Spiruchostatin A [PMID 25078973]; Suillin [PMID 19616521]; T-2 toxin [PMID 19428930, 19524637, 19541794, 21295106, 29432840, 33508416 and 1 more]; Talc [PMID 22331707]; Tanshinone I [PMID 15849732, 21699893]; Tautomycin [PMID 11341974]; Tea [PMID 26800624]; Temsirolimus [PMID 19764996]; Terfenadine [PMID 15288570, 16569656, 19289568, 20570632]; Tetrachlorobisphenol A [PMID 21561829].
CASP3 is affected by Thiocarbamates [PMID 20209498, 29984871]; Thioctic Acid [PMID 16990509, 27544635]; Thiotepa [PMID 10822281, 22164206]; Thymol [PMID 21640085]; Tiron [PMID 15509775, 22002103, 22372875, 22915474]; Tomentosin [PMID 17919456, 27922187, 30917517, 35988885]; Tramadol [PMID 27317026]; Triptolide [PMID 12533674, 15972136, 19233258, 21640813, 23639586, 25169008 and 9 more]; Trolox [PMID 16799065, 17341418, 23711929, 25845326, 28993239, 35863474]; U-73122 [PMID 19927300]; U0126 [PMID 10998351, 11511524, 14654170, 14688022, 14722101, 15093545 and 32 more]; Urolithin A [PMID 23811531]; Verapamil [PMID 18358092, 19631781, 19927300, 24373880]; Vernodalin [PMID 32726518]; Vicanicin [PMID 22063921]; Vitamin E [PMID 15566391, 16054126, 28237877, 30935902, 35511042]; Xanthine [PMID 19135123, 19268487]; Xanthorrhizol [PMID 34664399]; Y-27632 [PMID 28743511]; Zinc deficiency [PMID 12107073, 15966574, 16472982, 16799065, 19887557, 22523284 and 4 more]; [6]-Shogaol [PMID 18384088, 25619640]; abamectin [PMID 30958899]; acadesine [PMID 28556920]; acetaldehyde [PMID 14722101, 16814256, 35158046]; acetazolamide [PMID 21040473].
CASP3 is affected by acetochlor [PMID 25291404]; acetylsalicylic acid [PMID 11034327, 11228543, 11532860, 12490308, 14753751, 15481331 and 9 more]; aclacinomycin A [PMID 16215684, 20399885]; acridines [PMID 15603970]; acrolein [PMID 11504702, 11803030, 15843039, 16267686, 16337876, 17196791 and 14 more]; acrylamide [PMID 16876394, 19475399, 21777647, 22459607, 27920337, 28159594 and 1 more]; acrylonitrile [PMID 20981856]; actinomycin D [PMID 10663630, 16001973, 16492401, 17707539, 21496118, 22654482]; adenosine [PMID 11570579, 16469385, 17303086, 20063052]; afimoxifene [PMID 15103026, 28248286, 28704378]; aflatoxin B1 [PMID 19770486, 22743290, 25261862, 25445755, 27017951, 27288928 and 6 more]; aflatoxin M1 [PMID 34126166]; alantolactone [PMID 22721982, 24252419]; alborixin [PMID 27378626]; all-trans-acitretin [PMID 16196285, 18624760]; all-trans-phytoene [PMID 17051425]; all-trans-phytofluene [PMID 17051425]; all-trans-retinal [PMID 25331497]; all-trans-retinoic acid [PMID 11851873, 12431242, 14519626, 15688020, 15703382, 16109544 and 34 more]; all-trans-retinol [PMID 16531423, 17618090, 17942326]; allyl isothiocyanate [PMID 23219522]; aloxistatin [PMID 26853465]; alpha-Artemisic acid [PMID 15574791]; alpha-ergocryptine [PMID 21295106]; alpha-hexachlorocyclohexane [PMID 15064155].
CASP3 is affected by alpha-mangostin [PMID 23954321, 24480042, 26357513]; alpidem [PMID 22700542]; alpinumisoflavone [PMID 23850732]; alprazolam [PMID 19490937]; alternariol [PMID 22542754]; alvespimycin [PMID 17085670]; alvocidib [PMID 9808574, 10430095, 10896673, 11482875, 11751522, 12170773 and 9 more]; amentoflavone [PMID 28185818]; amidotrizoic acid [PMID 17173243, 21036957]; amifostine [PMID 15985719, 18438337]; amiloride [PMID 15607733, 16059913]; aminoguanidine [PMID 19556603, 33930484]; amiodarone [PMID 12084619, 12747577, 19815060, 21292685, 23042730, 23135547 and 4 more]; amitrole [PMID 12538343, 20417273]; amlodipine [PMID 16516327, 36207783]; amodiaquine [PMID 31629065]; amosite asbestos [PMID 11329530, 12540492, 14766669, 16357363]; andrographolide [PMID 19097688, 23845849, 24563380, 35917943]; anethole [PMID 10871845]; anthra[1,9-cd]pyrazol-6(2H)-one [PMID 12393500, 15034932, 15095415, 15501958, 15767555, 15831436 and 37 more]; anthracene [PMID 28803881]; anthranilic acid [PMID 18393446]; antimony trichloride [PMID 30055241, 34091186]; antimycin A [PMID 11078377, 24040102, 24732427, 32662599, 35430258]; apigenin [PMID 15486995, 16118406, 16860978, 17132221, 19397994, 19647729 and 5 more].
CASP3 is affected by apocynin [PMID 20153346, 36988283]; aprepitant [PMID 30145367]; arachidonic acid [PMID 16704987, 19540902, 19620254, 19720122, 23266427, 27916511 and 1 more]; arecoline [PMID 22108589]; aristolochic acid A [PMID 21300145, 26656393, 31048001, 34167444, 34677723, 35850572]; aristolochic acids [PMID 20696222]; arotinoid acid [PMID 16109544, 16157052, 16909596]; arsenic acid [PMID 14674888]; arsenite(3-) [PMID 9766529, 14674888, 17520061, 17553788, 18226606, 18316066 and 9 more]; artenimol [PMID 21547369, 29309768, 33689708, 34655567]; artesunate [PMID 19513562, 24704559, 33002460]; asiatic acid [PMID 30802477]; astaxanthin [PMID 33212048]; astilbin [PMID 29471006]; astragaloside IV [PMID 22278385, 33285147, 36322813]; atenolol [PMID 10728402]; atorvastatin [PMID 15705602, 16470222, 18172863, 18339080, 20876807, 29630879 and 2 more]; atrazine [PMID 21333729, 22378314, 25929836, 27102619, 29040958, 33485040 and 2 more]; auranofin [PMID 15159275, 15191400, 18789312, 20542334, 21699084]; aurantio-obtusin [PMID 35995123]; azadirachtin A [PMID 20429769]; azadiradione [PMID 21381696]; azoxystrobin [PMID 33512557]; bafilomycin A1 [PMID 20876807, 23380477, 24321340, 25266202, 25981168, 26853465 and 4 more]; baicalin [PMID 36446982].
CASP3 is affected by baricitinib [PMID 23968543, 29687421]; beauvericin [PMID 32956828]; beclomethasone [PMID 11734450]; belinostat [PMID 18223231]; bendamustine [PMID 12948851]; benzamide [PMID 15450410, 18695944]; benzene [PMID 15826604, 19162166, 21143203, 36306860]; benzene-1,2,4-triol [PMID 23776099]; benzo[a]pyrene [PMID 16041517, 19041363, 19770486, 19874837, 20624995, 21393351 and 18 more]; benzo[a]pyrene diol epoxide I; benzo[e]pyrene [PMID 18586875, 19899995, 19959636]; benzoates [PMID 29472718]; benzophenanthridine [PMID 23117580]; benzyl isothiocyanate [PMID 33880814]; berberine [PMID 16505103, 20656010, 26712469, 36070022]; beta-Elemonic acid [PMID 33878321]; beta-carboline [PMID 35985368]; beta-carotene [PMID 17051425, 17618090, 26733226]; beta-hexachlorocyclohexane [PMID 15064155]; beta-ionone [PMID 17618090, 23100158, 31506784]; beta-tocopherol [PMID 12450566]; betulin [PMID 32190974]; betulinic acid [PMID 20026015, 22260869, 23000516, 26772157, 28578903, 29454615 and 1 more]; bicalutamide [PMID 15638997, 27132804]; bilirubin IXalpha [PMID 23628428, 27578021].
CASP3 is affected by biochanin A [PMID 12791511]; birabresib [PMID 33806232]; bis(2-chloroethyl) sulfide [PMID 9665388, 11428642, 11886524, 12482751, 16738803, 16935404 and 5 more]; bis(2-ethylhexyl) phthalate [PMID 21864672, 22155658, 23220035, 24646702, 25701202, 28571686 and 6 more]; bisphenol A [PMID 11403899, 12402979, 14754635, 14975756, 16684133, 16756374 and 82 more]; bisphenol F [PMID 30582956, 31388671, 33916708, 36387888]; bleomycin A2 [PMID 26800624]; bleomycin A5 [PMID 21040473]; boric acid [PMID 31368021, 31823256, 34175401]; borrelidin [PMID 14563161, 26271225]; bortezomib [PMID 12393500, 12893773, 15070698, 15173093, 15509775, 15514602 and 52 more]; brassinin [PMID 24747292]; brassinolide [PMID 17557751, 20833159]; brazilin [PMID 28063998]; brefeldin A [PMID 20150630, 20493918]; brilliant green [PMID 26177467]; brucine [PMID 16442763, 16443926, 17449162, 21684292]; bucladesine [PMID 10697531]; budesonide [PMID 11734450]; bufalin [PMID 27444971]; bupivacaine [PMID 20194319]; buprofezin [PMID 36287832]; bupropion [PMID 21354251]; buserelin [PMID 15965100]; busulfan [PMID 17264767, 18339423, 19732952, 20933509].
CASP3 is affected by butein [PMID 24931875, 35130734]; butylated hydroxyanisole [PMID 14981915, 16407847, 16756374, 21843585]; butyric acid [PMID 15103026, 37414240]; cadmium atom [PMID 12538343, 15254339, 16478757, 16635015, 16728380, 16780805 and 37 more]; cadmium dichloride [PMID 12160620, 15501611, 16264267, 16339863, 16478757, 16597613 and 54 more]; cadmium molecular entity [PMID 25684395]; cafestol [PMID 21334318]; caffeine [PMID 12378022, 12395097, 16522534, 16777994, 18201823, 19242509 and 4 more]; cajanol [PMID 20638373]; calciol [PMID 24451003]; calcitriol [PMID 20699664, 21933904]; calcium carbonate [PMID 24412303]; calcium oxalate [PMID 34333021]; calycosin-7-O-beta-D-glucoside [PMID 36812960]; camptothecin [PMID 10896673, 15862279, 15958570, 16263807, 16273314, 16756956 and 16 more]; cannabidiol [PMID 30713602, 31349651, 31699976, 32060308, 32708634, 32733202 and 6 more]; cantharidic acid [PMID 29159945, 29345422, 31916385]; cantharidin [PMID 27113412, 33152469, 35398186]; capillarisin [PMID 24333736]; capivasertib [PMID 26853465]; capsaicin [PMID 11275362, 16125681, 17295509, 17306913, 17442041, 17505005 and 19 more]; capsazepine [PMID 17442041]; carbamate ester [PMID 19455394]; carbamazepine [PMID 25979313]; carbendazim [PMID 30851412].
CASP3 is affected by carbidopa [PMID 34560070]; carboplatin [PMID 15576332, 15996812, 16275998, 18483861, 20368269, 22302033 and 1 more]; carboxy-PTIO [PMID 30482226]; carfilzomib [PMID 27769052, 30818834]; carmustine [PMID 18590702, 20920327, 24193513]; carnosic acid [PMID 23239002, 24557422, 25271104, 25446857, 26577515, 26686574 and 4 more]; carnosine [PMID 30802477]; carvacrol [PMID 23146755]; carvedilol [PMID 10728402]; caryophyllene [PMID 32359221]; casticin [PMID 27862857, 29098808]; catalpol [PMID 37436358]; catechol [PMID 20347921, 23776099]; cefalotin [PMID 15012731]; celastrol [PMID 20605676, 21466843, 27374097]; celecoxib [PMID 10753955, 12824303, 15197583, 15499625, 15572759, 15688368 and 13 more]; ceramide [PMID 23495037]; ceric oxide [PMID 24987704, 26028148]; ceritinib [PMID 35803438]; cerivastatin [PMID 15705602, 16470222]; cetrorelix [PMID 17268770, 21062912]; cetylpyridinium [PMID 31982400]; chalcones [PMID 30576621, 32856275]; chelator [PMID 30911355]; chelerythrine [PMID 26124276].
CASP3 is affected by chenodeoxycholic acid [PMID 14976352, 16573382, 19054763]; chitosan [PMID 25542178]; chlorambucil [PMID 11675354]; chloramphenicol [PMID 15905168]; chloroacetaldehyde [PMID 16267686, 17035713]; chloropicrin [PMID 31884112]; chloropropylate [PMID 15064155]; chloroquine [PMID 23151917, 23799852, 25078063, 25266202, 25987058, 26853465 and 13 more]; chlorothalonil [PMID 33186708, 34549778]; chlorpyrifos [PMID 18996166, 19167454, 22714038, 23416140, 24793810, 26070385 and 19 more]; cholesterol [PMID 28275691, 35385781]; cholesteryl ester; chondroitin sulfate [PMID 17879260]; chromium atom [PMID 29115570, 31953414]; chromium molecular entity [PMID 19406221]; chromium(3+) trichloride [PMID 14741615]; chromium(6+) [PMID 15831465, 15966574, 16166740, 17301063, 19459161, 19556603 and 9 more]; chromone [PMID 30256521]; chrysazin [PMID 21126053]; chrysene [PMID 21571051]; chrysin [PMID 16215670, 18331776, 19397994, 20457140, 21195158, 25770930]; cidofovir anhydrous [PMID 11697818]; ciglitazone [PMID 15387324, 21067863]; cilnidipine [PMID 36207783]; cilostazol [PMID 20131233, 35920412].
CASP3 is affected by cimetidine [PMID 17273750, 20127008]; cinnamaldehyde [PMID 15566391, 16343908, 17510524, 19000754]; ciprofloxacin [PMID 10741713, 11832715, 11875713, 12632069, 30273099]; cisplatin [PMID 10663630, 12565868, 12709826, 14512787, 14727531, 15315938 and 178 more]; citric acid [PMID 16624386]; cladribine [PMID 9689121, 11672427, 12948851, 15516989, 21679466]; clavulone II [PMID 15920677]; clionasterol [PMID 14612938]; clodronic acid [PMID 19448140]; clofarabine [PMID 20933509, 24239893, 24924397, 25408576]; clomipramine [PMID 10487422, 22700542, 28482088]; clorgyline [PMID 35202708]; clotrimazole [PMID 24239969]; cloxacillin [PMID 30876886]; clozapine [PMID 22700542, 24709159]; cobalt atom [PMID 21501578, 22983774, 26378417, 28024936]; cobalt dichloride [PMID 11078377, 14741615, 16374551, 18442013, 19156866, 20974702 and 12 more]; cocaine [PMID 16686379]; colforsin daropate hydrochloride [PMID 20131233, 31278978]; colistin [PMID 35378205]; copper(II) chloride [PMID 16339863, 18056745, 20435356, 21035945, 22954531, 29803612]; copper(II) oxide [PMID 22954531]; copper(II) sulfate [PMID 17640809, 18369385, 19549813, 21765606, 29569195, 30389602 and 2 more]; coptisine [PMID 30472432]; cordycepin [PMID 21310227, 21933677, 28987792, 32714076, 33014856, 35186504 and 2 more].
CASP3 is affected by corosolic acid [PMID 28506699]; coumarin [PMID 32578917]; coumestrol [PMID 16118406, 19165469, 28986287]; crizotinib [PMID 22729845, 23707608]; crocidolite asbestos [PMID 17191120, 19783790, 22608188, 24130165]; crocin-1 [PMID 30672053, 32886819, 35085590]; crystal violet [PMID 26177467, 27373978]; cucurbitacin E [PMID 27106530, 27363783]; cucurbitacin I [PMID 24858077]; cudraflavone B [PMID 23881456]; curcumin [PMID 15095415, 16023083, 16101141, 17041101, 17096185, 17148446 and 33 more]; cycloheximide [PMID 12760867, 12925536, 14502240, 15685448, 15860571, 22343715]; cyclophosphamide [PMID 14503796, 16675587, 17898787]; cyclosporin A [PMID 11032765, 12871656, 15207740, 15548389, 16443926, 16935404 and 12 more]; cyfluthrin [PMID 31330490]; cylindrospermopsin [PMID 23726867, 30500929]; cypermethrin [PMID 11341974, 21316461, 21840035, 27704156, 29945211, 30801904 and 4 more]; cyprodinil [PMID 22880100]; cytarabine [PMID 8840993, 12780785, 12781215, 16581899, 25003661]; cytochalasin B [PMID 27640744]; cytochalasin D [PMID 28086195]; dacarbazine [PMID 17410615]; dactolisib [PMID 21372221, 23151917]; daidzein [PMID 11403899, 12791511, 16118406, 17266178, 18937077, 19161236 and 3 more]; dantrolene [PMID 23022152].
CASP3 is affected by daunorubicin [PMID 10766178, 12780785, 17699722, 17965967, 19421372, 19698806 and 6 more]; decabromodiphenyl ether [PMID 22485137, 28572024, 31039416, 34571075]; deferiprone [PMID 33285147]; deguelin [PMID 18593368, 19139008, 19336726, 22623043, 22986522, 26592500]; dehydrocostus lactone [PMID 37142148]; delphinidin [PMID 15740068, 25954945, 29451351, 30125548, 30365941, 33955636]; delta-hexachlorocyclohexane [PMID 15064155]; deltamethrin [PMID 21555338, 24217896, 25359175, 27553674, 30247739, 31841155 and 1 more]; demethoxycurcumin [PMID 19188863, 33582110, 34291863]; demethoxyfumitremorgin C [PMID 28359723]; deoxycholic acid [PMID 16573382, 17644113, 19054763, 20137712, 21362092]; deoxynivalenol [PMID 15772366, 15976193, 17166419, 19664677, 20937367, 22269384 and 12 more]; desferrioxamine B [PMID 12540492, 14766669, 16374551, 16800926, 23764342, 33962019 and 2 more]; desipramine [PMID 18606486, 18986328, 20549303]; desloratadine [PMID 36617552]; dexamethasone [PMID 10200566, 11137978, 11319611, 11399061, 11734450, 14633444 and 18 more]; dexamethasone phosphate [PMID 25447644]; dexmedetomidine [PMID 18724006]; diacetylmonoxime [PMID 12530016]; diallyl disulfide [PMID 14522920, 17647244, 30677442]; diallyl trisulfide [PMID 20055834, 21574149, 22578287, 22595511, 23754639, 25205294 and 4 more]; diarylheptanoid [PMID 19654927]; diazinon [PMID 23523949, 27920530]; dibenziodolium [PMID 12754411, 15331178, 26282491, 33577942]; dibenzo[a,l]pyrene [PMID 24954032].
CASP3 is affected by dibenzoylmethane; dibutyl phthalate [PMID 28571686]; dichloroacetic acid [PMID 25630799]; dichlorvos [PMID 16973328, 17640809, 17681413, 21784090, 22817663]; dichromium trioxide [PMID 21384495]; diclofenac [PMID 12826271, 14599462, 14609740, 16388830, 24770551, 25014874 and 2 more]; dicofol [PMID 15064155]; dicoumarol [PMID 26630137]; dicrotophos [PMID 28302478]; dieckol [PMID 31291034]; dieldrin; diepoxybutane [PMID 14998682]; diethyl fumarate [PMID 21105742]; diethyl maleate [PMID 11875189, 21105742]; diethyl phthalate [PMID 23220035]; diethyl sulfate [PMID 23830811]; diethylstilbestrol [PMID 16924424, 19161236]; digitoxin [PMID 22037315, 34717917]; dihydroactinidiolide [PMID 33617922]; dihydrocapsaicin [PMID 18818525, 19139269]; dihydroceramide [PMID 17586710]; dihydromyricetin [PMID 27539140, 36807944]; dihydrosanguinarine [PMID 19346183]; dihydroxyacetone [PMID 29193605]; diiodine [PMID 17173243].
CASP3 is affected by diisobutyl phthalate [PMID 28571686]; dimethylarsinic acid [PMID 15276415, 19465042, 23192986, 23994116]; dimethylarsinous acid [PMID 29774349, 30262279]; dioscin [PMID 22334414, 29990575, 33359023]; diosgenin [PMID 35149085]; dioxygen [PMID 11042672, 11526447, 12892836, 15583868, 17468103, 18541227 and 16 more]; dipentyl phthalate [PMID 28571686]; dipyridamole [PMID 17303086, 22700542]; diquat; disodium selenite [PMID 16705456, 21215776, 28161410, 28757135, 34520753]; disulfiram [PMID 17026967, 17079463, 24193513, 24690739]; dithionite(2-) [PMID 33617922]; djalonensone [PMID 22001388]; docebenone [PMID 22308955]; docosahexaenoic acid [PMID 11341974, 12609832, 19116882, 19341237, 23523905]; donepezil hydrochloride [PMID 20522977]; dopamine [PMID 15198987, 17136323, 17603292, 18194434, 19410601, 22987761 and 1 more]; doramapimod [PMID 28629242]; dorsomorphin [PMID 23274516, 31900833, 35524978, 35530161]; doxazosin [PMID 12771931, 15221243]; doxorubicin [PMID 10766178, 11291592, 11502879, 11779855, 12379319, 12505058 and 203 more]; drimenol [PMID 30935903]; dronedarone [PMID 23135547]; ebselen [PMID 23649643]; echinacoside [PMID 27432061].
CASP3 is affected by edaravone [PMID 25684395]; efavirenz [PMID 21958719]; ellagic acid [PMID 12002526, 22386815, 23554011, 23811531]; ellipticine [PMID 16027529, 21843585]; embelin [PMID 24694877, 28722333]; emodin [PMID 19161236, 23848338, 25448808, 27032576, 34492313]; endosulfan [PMID 9860891, 14975756, 15064155, 17189834, 20361990, 26139245 and 5 more]; endrin [PMID 26139245]; entinostat [PMID 21041383, 25068794]; enzacamene [PMID 12765243]; enzalutamide [PMID 32184358, 32805266]; enzyme inhibitor [PMID 23301498]; epalrestat [PMID 28204799]; epothilone A [PMID 29117515]; equol [PMID 16118406, 18973749, 23857583]; ergocristine [PMID 21295106]; ergosine [PMID 21295106]; ergosterol peroxide [PMID 20100469]; ergotamine [PMID 21295106]; erlotinib hydrochloride [PMID 23125191, 25895606]; erythromycin A [PMID 30876886]; esculetin [PMID 16051289, 24995577, 26388407, 31313495]; estrone [PMID 22700542]; etacrynic acid [PMID 23082001]; ethanol [PMID 10198341, 12218695, 12700235, 14598302, 14741756, 15146544 and 49 more].
CASP3 is affected by ethion [PMID 15064155]; ethylene glycol bis(2-aminoethyl)tetraacetic acid [PMID 19837105, 20020783, 21544200]; etodolac [PMID 16046235, 16104877]; etomidate [PMID 25421967]; etoposide [PMID 8840993, 10759716, 12871656, 15215046, 15924153, 16014620 and 29 more]; eugenol [PMID 25455450, 30518369]; everolimus [PMID 15940265]; excitatory amino acid agonist; fangchinoline [PMID 28754437]; farnesol [PMID 10733934]; farnesyl pyrophosphate [PMID 18766339]; farrerol [PMID 35833306]; fenarimol [PMID 15064155, 26812056]; fenbendazole [PMID 35569513]; fenhexamid [PMID 26812056]; fenofibrate [PMID 20520642, 29134746, 32730863]; fenpyroximate [PMID 30818834, 35580743, 36933581]; fenvalerate [PMID 28949029]; ferric ammonium citrate [PMID 17191120, 26318285, 27481217]; ferric oxide [PMID 33554279]; ferrosoferric oxide [PMID 24935781, 30098274]; ferrous oxide; ferruginol [PMID 30086653]; fingolimod hydrochloride [PMID 25939952, 29654831]; fipronil [PMID 17084830, 21296133, 21621551, 22421270].
CASP3 is affected by fisetin [PMID 21216935, 21964635, 22931364, 26884726, 28181380, 31044527]; flame retardant [PMID 19356805, 22547355]; flavanone [PMID 22056764]; flavanones [PMID 25446852]; flavone [PMID 15289867, 15800915]; flavones [PMID 20674374]; flavonols [PMID 28235426]; flecainide [PMID 22700542]; fluazinam [PMID 21907236]; flubendazole [PMID 32652169]; flucloxacillin [PMID 30876886]; fludioxonil [PMID 22880100, 26812056]; flufenamic acid [PMID 27957685]; flunitrazepam; fluorometholone [PMID 35264022]; fluorotelomer alcohol [PMID 17603182]; fluoxastrobin [PMID 30818834]; fluoxetine [PMID 18371935, 19135049, 19298536, 22700542, 28482088]; fluticasone [PMID 15536434]; fluvastatin [PMID 24964743]; fluvoxamine [PMID 22700542]; folic acid [PMID 21349824, 23219837, 25841994, 27113042, 28639913, 29250709 and 1 more]; formaldehyde [PMID 20347000, 20448356, 24140967, 27339418, 31823256, 35033595]; formononetin [PMID 23867903, 34077701]; fostriecin [PMID 24954032].
CASP3 is affected by fraxetin [PMID 15996779]; fructose [PMID 31655124, 32730863]; fucoxanthin [PMID 20594983]; fulvestrant [PMID 15103026, 15171712, 17692514, 17935960, 19654927, 22989670 and 3 more]; fumonisin B1 [PMID 31891755, 32198028, 33905761, 36397609]; furazolidone [PMID 26687534]; gadolinium atom [PMID 34878122]; galangin [PMID 25268046, 25450235]; gallic acid [PMID 22245431, 24726691, 27060209, 33002289, 34408198]; gallium atom [PMID 21194614]; gamma-linolenic acid [PMID 16857180]; gamma-tocopherol [PMID 15596715]; garcinol [PMID 16052481, 27481098]; gardenin B [PMID 27423764]; gedunin [PMID 21381696]; gefitinib [PMID 23523951, 27639429]; geldanamycin [PMID 12115584, 12530016, 14576064, 24998639]; gemcitabine [PMID 12479703, 15476743, 15726400, 15770523, 16153448, 17159604 and 8 more]; geneticin [PMID 15241557]; genistein [PMID 11403899, 12791511, 16118406, 16924424, 17132221, 17266178 and 20 more]; genkwanin [PMID 34481870]; geraniol [PMID 21371438, 24875281, 30506710]; geranylgeraniol [PMID 9175767]; gingerol [PMID 18030663, 19481070, 25034532, 28249781]; ginkgetin [PMID 25968939].